Relations of Homo sapiens TP63 in PhosphoSitePlus, through Pathway Commons

TP63 has its phosphorylation controlled by ABL1 [PMID 19783996]; ATM [PMID 18769144, 20023394]; CDK12 [PMID 23166821, 30301786, 34761935]; CDK2 [PMID 18769144, 19282665, 21602882]; GAK [PMID 29559659]; HIPK2 [PMID 18769144, 19282665, 21602882]; IKBKB [PMID 18411264, 23589370, 33548094]; MAPK14 [PMID 22617229, 23166821, 23420876, 27251275, 30301786, 34761935 and 1 more]; MAPK8 [PMID 23589370, 33548094]; RPS6KB1 [PMID 18769144]; TGFBR1 [PMID 23166821, 30301786, 34761935].